Pathway: polypeptide chain elongation
Organism: Colwellia psychrerythraea (strain 34H / ATCC BAA-681) (Vibrio psychroerythus)

Class: Protein biosynthesis

Member: Elongation factor P, gene efp (CPS_0972), UniProt Q487P4
  Location: Cytoplasm
  Function: Involved in peptide bond synthesis. Alleviates ribosome stalling that occurs when 3 or more consecutive Pro residues or the sequence PPG is present in a protein, possibly by augmenting the peptidyl transferase activity of the ribosome. Modification of Lys-34 is required for alleviation.
  Evidence for the pathway: by sequence model
Member: Elongation factor protein EfpL, gene efpL (CPS_1465), UniProt Q485Q8
  Location: Cytoplasm
  Function: Involved in peptide bond synthesis. Alleviates ribosome stalling at di-proline-containing sequences; in rare cases stalled nascent peptides lacking di-Pro can also be rescued.
  Evidence for the pathway: by sequence model
